Organism: Homo sapiens

Receptors in cell-cell communication lists:
GPR84 (G protein-coupled receptor 84): listed by MetaLinksDB; metabolite activation
PPARG (Peroxisome proliferator-activated receptor gamma): listed by MetaLinksDB; metabolite binding; score 938; metabolite activation

Ligand: 5b-Cholestane-3a,7a,12a,23R,25-pentol